Pathway figure: NOD1 and NOD2: beyond peptidoglycan sensing
Paper: NOD1 and NOD2: beyond peptidoglycan sensing. A. Marijke Keestra-Gounder, et al. Trends Immunol. ;38(10):758-767. PMC5624830, F1
Text mining of the figure suggests these Homo sapiens genes: RAC1, NOD2, NOD1, RHOA

Caption: Bacterial effector proteins from S. Typhimurium and S. flexneri and disruption of the cytoskeleton by cytochalasin D induce the NOD1/2 signaling pathway and this is dependent on the activation of small Rho GTPases. Rho GTPases have also been shown to act downstream of NOD1/2 activation by peptidoglycan fragments. Downstream signaling involves RIP2 to induce activation of NF-κB and the transcription of pro-inflammatory genes.
